RARB: pathway-derived functional interactions
Reactome functional interaction network. Organism: Homo sapiens.

- RARB acts on [expression control, same complex, shared input] CRABP2, HDAC1, NCOA1, NCOA3, NCOR1.
- RARB acts on [expression control] AMH, CETP, JUN, KLF5, KRT1, KRT19, MIF, NKX2-1, PCK1, PLAAT4, PNRC1, POU1F1, PRRG1, PTHLH, RPE65, S100A8, S100A9, SERPINF1, SFTPB, TERT, TGM1.
- RARB acts on and is acted on by [activation] AKT1.
- RARB acts on and is inhibited (-) by [activation, inhibition] RBP1.
- RARB is acted on by [activation] MAPK1, MAPK14, MAPK3.
- RARB is acted on by [expression control, same complex, shared input] EP300, RXRA.
- RARB is acted on by [expression control] CREB1, PPARG, RARA, RARG.
- RARB is functionally linked, without direction, to [same complex, shared input] ASH2L, CREBBP, DPY30, HDAC3, KAT2B, KDM6A, KMT2C, KMT2D, MED1, NCOA2, NCOA6, NCOR2, NRIP1, PAGR1, PAX6, PAXIP1, POLR2A, POLR2B, POLR2C, POLR2D, POLR2E, POLR2F, POLR2G, POLR2H, POLR2I, POLR2J, POLR2K, POLR2L, RBBP5, RXRB, RXRG, VDR, WDR5.
- RARB is functionally linked, without direction, to [same complex] CTCF, EED, EZH2, H3-3A, H3C1, H3C15, H4C1, PCGF2, RBBP4, RBBP7, SUZ12, THRA, THRB, YY1.